Strategies for induction of apoptosis by small molecules targeting p53 in hematological malignancies
Targeting p53 by small molecules in hematological malignancies. Manujendra N Saha, et al. J Hematol Oncol. 2013;6:23-23. PMC3614876, F1

Strategies for induction of apoptosis by small molecules targeting p53 in hematological malignancies. (A) Nutlin-induced apoptosis in cells harboring wild type p53 can be mediated by p53-transcription-dependent and/or -independent pathways. In mutant p53 cell types, nutlin-induced apoptosis can be mediated by activation of p53 and/or p73. Small molecule RITA activates wild type p53 for the induction of apoptosis in different types of hematological malignancies including AML, CLL, and MM. However, in MM, RITA-induced activation of p53 can be mediated by either direct activation of p53 or through activation of the JNK signaling pathway. (B) PRIMA-1Met-induced apoptosis in AML and CLL cells has been shown to be p53 mutation status dependent. However, it can induce apoptosis in MM cells irrespective of p53 status or even in the absence of p53. The apoptosis induction by PRIMA-1Met in MM cells in the presence or absence of p53 as suggested by us is mediated by activation of p73 signaling. Small molecule MIRA-1, which has originally been described as a mutant p53 activator is shown to induce apoptosis of MM cells independent of p53 mutation status, i.e., it can induce apoptosis in MM cells harboring either wild type or mutant p53.
